Reaction: Histidine <-> Histidine (SABIO-RK)

Arabidopsis thaliana: enzyme, LHT1 (Q9FKS8). Source: LHT1, a lysine- and histidine-specific amino acid transporter in arabidopsis (PMID 9390441).
  - Histidine => Histidine